Hepatoblastoma
Organism: Homo sapiens
Source: DisGeNet, disease

Members (10):
1. APC, AXIN1, CDKN3, CTNNB1, IGF2, MET, MTUS1, PCNA, PIK3CA, TGFA